Energy metabolism in an organism that the file does not name
Subsystem of OptFlux repository model iMZ1055, a genome-scale metabolic model of an organism that the file does not name. It holds 23 reactions and 47 genes.

- FAD + sn-Glycerol 3-phosphate -> FADH2 + Dihydroxyacetone phosphate in the cytoplasm. glycerol-3-phosphate dehydrogenase (EC 1.1.5.3), encoded by BMWSH_4699.
- FAD + (S)-Malate -> Oxaloacetate + FADH2 in the cytoplasm. malate dehydrogenase (EC 1.1.5.4), encoded by BMWSH_2347 or BMWSH_2466.
- H2O + Diphosphate -> H+ + 2 Orthophosphate in the cytoplasm. inorganic pyrophosphatase (EC 3.6.1.1), encoded by BMWSH_2696.
- ATP + Diphosphate <-> ADP + Triphosphate in the cytoplasm. polyphosphate kinase (EC 2.7.4.1), encoded by BMWSH_3910.
- ATP + Orthophosphate -> Diphosphate + ADP in the cytoplasm. polyphosphate kinase (EC 2.7.4.1), encoded by BMWSH_3910.
- CO2 + Succinyl-CoA + 2 Reduced ferredoxin -> 2-Oxoglutarate + CoA + 2 Oxidized ferredoxin in the cytoplasm. 2-oxoglutarate ferredoxin oxidoreductase (EC 1.2.7.3), encoded by BMWSH_1114 and BMWSH_1115.
- H2O + 4 ATP + 6 FADH2 + nitrogen -> 2 Ammonia + 2 H+ + 4 ADP + 4 Orthophosphate + 6 FAD in the cytoplasm. nitrogenase (flavodoxin), encoded by BMWSH_0366.
- H+ + HCO3- <-> H2O + CO2 in the cytoplasm. carbonic anhydrase (cynT) (EC 4.2.1.1), encoded by BMWSH_0372 or BMWSH_2611.
- H+ + ATP + Sulfate -> Diphosphate + Adenylyl sulfate in the cytoplasm. sulfate adenylyltransferase (EC 2.7.7.4), encoded by BMWSH_0343.
- ATP + Adenylyl sulfate -> H+ + ADP + 3'-Phosphoadenylyl sulfate in the cytoplasm. adenylylsulfate kinase (EC 2.7.1.25), encoded by BMWSH_0344.
- thioredoxin dithiol + 3'-Phosphoadenylyl sulfate -> H+ + Sulfite + thioredoxin disulfide + Adenosine 3',5'-bisphosphate in the cytoplasm. phosphoadenosine phosphosulfate reductase (EC 1.8.4.8), encoded by BMWSH_0341.
- 4 H+ + 3 NADPH + Sulfite -> 3 H2O + 3 NADP+ + Hydrogen sulfide in the cytoplasm. sulfite reductase (NADPH) (EC 1.8.1.2), encoded by BMWSH_2079 and BMWSH_2080.
- Ammonia + 2-Oxobutanoate + Hydrogen sulfide -> H2O + L-Homocysteine in the cytoplasm. homocysteine gamma-lyase (EC 4.4.1.2), no gene assigned.
- FADH2 [cytoplasm] + 2 H+(e) [extracellular] + Menaquinone 8 [cytoplasm] -> 2 H+ [cytoplasm] + FAD [cytoplasm] + Menaquinol 8 [cytoplasm]. succinate dehydrogenase, no gene assigned.
- 2 ferricytochrome c [cytoplasm] + Menaquinol 8 [cytoplasm] -> 2 ferrocytochrome c [cytoplasm] + 2 H+(e) [extracellular] + Menaquinone 8 [cytoplasm]. cytochrome-c reductase, encoded by BMWSH_0919 and BMWSH_0920 and peg.969.
- 6 H+ [cytoplasm] + 0.5 O2 [cytoplasm] + 2 ferrocytochrome c [cytoplasm] -> H2O [cytoplasm] + 2 ferricytochrome c [cytoplasm] + 4 H+(e) [extracellular]. cytochrome-c oxidase (H+/e- = 2) (EC 1.9.3.1), encoded by BMWSH_3855 and BMWSH_3856 and BMWSH_3857 and BMWSH_3858.
- ADP [cytoplasm] + Orthophosphate [cytoplasm] + 4 H+(e) [extracellular] -> H2O [cytoplasm] + 3 H+ [cytoplasm] + ATP [cytoplasm]. ATP synthase (four protons for one ATP) (EC 3.6.3.14), encoded by BMWSH_0131 and BMWSH_0130 and BMWSH_0129 and BMWSH_0128 and BMWSH_0127 and BMWSH_0126 and BMWSH_0125 and BMWSH_0124.
- NADH + H+ + Menaquinone 8 -> NAD+ + Menaquinol 8 in the cytoplasm. NADH dehydrogenase (menaquinone-8 & 0 protons), encoded by BMWSH_0304 or BMWSH_0311 or BMWSH_2588.
- 4 H+ [cytoplasm] + 0.5 O2 [cytoplasm] + Menaquinol 8 [cytoplasm] -> H2O [cytoplasm] + 4 H+(e) [extracellular] + Menaquinone 8 [cytoplasm]. cytochrome aa3-600 menaquinol oxidase, encoded by (BMWSH_2045 or BMWSH_3345) and (BMWSH_2046 or BMWSH_3388) and BMWSH_2047 and BMWSH_2048.
- 2 H+ [cytoplasm] + 0.5 O2 [cytoplasm] + Menaquinol 8 [cytoplasm] -> H2O [cytoplasm] + 2 H+(e) [extracellular] + Menaquinone 8 [cytoplasm]. cytochrome oxidase bd (menaquinol-8: 2 protons), encoded by (BMWSH_0048 or BMWSH_0368) and (BMWSH_0367 or BMWSH_0049).
- 2 H+ [cytoplasm] + Menaquinol 8 [cytoplasm] + Nitrate [cytoplasm] -> H2O [cytoplasm] + 2 H+(e) [extracellular] + Menaquinone 8 [cytoplasm] + Nitrite [cytoplasm]. Nitrate reductase (Menaquinol-8) (EC 1.7.99.4), encoded by BMWSH_4471 and BMWSH_4472.
- 5 H+ + 3 NADPH + Nitrite -> 2 H2O + Ammonia + 3 NADP+ in the cytoplasm. nitrite reductase (NAD(P)H) (EC 1.7.1.4), encoded by BMWSH_4088 and (BMWSH_4089 or BMWSH_4472).
- 3 NADH + 5 H+ + Nitrite -> 3 NAD+ + 2 H2O + Ammonia in the cytoplasm. nitrite reductase (NAD(P)H) (EC 1.7.1.4), encoded by BMWSH_4088 and (BMWSH_4089 or BMWSH_4472).